indole-3-acetate inactivation I

Source: MetaCyc pathway diagram

Identifier: PWY-1961

Processes:
1. A + H2O + (indol-3-yl)acetate => 2-oxoindole-3-acetate + A(H2)
   catalysed by: indole-3-acetic acid oxidase
2. 2-oxoindole-3-acetate => 7-hydroxy-2-oxindole-3-acetate
3. 7-hydroxy-2-oxindole-3-acetate + a glucosylated D-glucose acceptor => a non glucosylated D-glucose acceptor + 7-hydroxy-2-oxindole-3-acetate glucoside
